Pathway: propanoate degradation
Organism: Gibberella moniliformis (Maize ear and stalk rot fungus) (Fusarium verticillioides)

Class: Organic acid metabolism

Member: 2-methylcitrate synthase, mitochondrial, gene mcsA, UniProt C7C436, EC 2.3.3.5, 2.3.3.16
  propanoyl-CoA + oxaloacetate + H2O = (2S,3S)-2-methylcitrate + CoA + H(+) [RHEA:23780] PMID:19661181
  oxaloacetate + acetyl-CoA + H2O = citrate + CoA + H(+) [RHEA:16845] PMID:19661181
  Location: Mitochondrion matrix
  Function: Component of the methylcitrate cycle that catalyzes the synthesis of (2S,3S)-2-methylcitrate from propionyl-CoA and oxaloacetate. Plays an important role in detoxification of propionyl-CoA, an inhibitor of both primary and secondary metabolism. Also has citrate synthase activity using as substrates acetyl-CoA and oxaloacetate.
  Evidence for the pathway: curator inference
